# TRIM69
Organism: Homo sapiens

Complexes listed under this subunit:
- TRIM69 x3 [PDB; PDB:6yxe, PDB:4nqj]